Pathway figure: Pathways of anti-TNF monoclonal antibodies action in Crohn's disease (CD)
Paper: Is Polymorphism in the Apoptosis and Inflammatory Pathway Genes Associated With a Primary Response to Anti-TNF Therapy in Crohn’s Disease Patients?. Michal Walczak, et al. Front Pharmacol. 2020;11:1207. PMC7456829, F4
Possible Homo sapiens genes, matched automatically to the figure's text: FCGR3A, ADAM17, FAS, TNFRSF1B
